One subsystem of OptFlux repository model iOD907, a genome-scale metabolic model of Kluyveromyces lactis NRRL Y-1140: 1 reaction and 1 gene.

reaction | equation | compartment | EC | gene rule | PMID
R00289 C3 (UTP+D-Glucose1-phosphate=>Diphosphate+UDP-glucose) | C00075 UTP + C00103_D-Glucose 1-phosphate_C6H13O9P -> C00013 Diphosphate + C00029 UDP-glucose | cytoplasmic | 2.7.7.9 | UGP1_KLULA_KLLA0F25652g | -

Subsystem: Amino sugar and nucleotide sugar metabolism and Galactose metabolism and Pentose and glucuronate interconversions and Starch and sucrose metabolism